CARF (amyotrophic lateral sclerosis 2 (juvenile) chromosome region, candidate 8)
Signalling relations curated in SPIKE. Organism: Homo sapiens.

Interacts with: LMO3 (IP) [PMID 16189514, 16713569]